A biochemical reaction

[Equation]
Pentalenolactone D + 2 2-Oxoglutarate + 2 Oxygen <=> Pentalenolactone F + 2 Succinate + 2 CO2 + H2O

[Compounds]
H2O (C00001, H2O)
Oxygen (C00007, O2)
CO2 (C00011, CO2)
2-Oxoglutarate (C00026, C5H6O5)
Succinate (C00042, C4H6O4)
Pentalenolactone F (C20397, C15H18O5)
Pentalenolactone D (C20399, C15H20O4)

[Substrate-product pairs]
Pentalenolactone F / Pentalenolactone D (RC03061)

[Pathways]
Biosynthesis of various antibiotics (map00998)
Metabolic pathways (map01100)
Biosynthesis of secondary metabolites (map01110)

[Modules]
Pentalenolactone biosynthesis, farnesyl-PP => pentalenolactone (M00819)

Name of this reaction: pentalenolactone-D,2-oxoglutarate:oxygen oxidoreductase
KEGG reaction R10145

[Enzymes]
pentalenolactone F synthase (EC 1.14.11.36)

[Orthologs]
pentalenolactone F synthase (pntD, penD, K18057)

[Comment]
two-step reaction (see R10143+R10144)

[Cross-references]
RHEA: 34582
